Organism: Bos taurus
Type: enzyme
General function: Energy production and conversion
Specific function: Flavoprotein (FP) subunit of succinate dehydrogenase (SDH) that is involved in complex II of the mitochondrial electron transport chain and is responsible for transferring electrons from succinate to ubiquinone (coenzyme Q).

Pathways:
Carbohydrate metabolism; Fumarate from succinate (eukaryal route): step 1/1; Tricarboxylic acid cycle

Associated metabolites:
FAD

Protein: SDHA protein (gene SDHA, UniProt Q2HJI1, BMDBP02109)